RHEA:29879: ABC-type polar-amino-acid transporter

Enzyme classification: EC 7.4.2.1, ABC-type polar-amino-acid transporter
Equation: L-arginine(out) + ATP + H2O = L-arginine(in) + ADP + phosphate + H(+)
Left side:
- L-arginine [L-argininium(1+)] (outside): CHEBI:32682; formula C6H15N4O2, charge 1; SMILES NC(=[NH2+])NCCC[C@H]([NH3+])C(=O)[O-]
- ATP [ATP(4−)]: CHEBI:30616; formula C10H12N5O13P3, charge -4; SMILES Nc1ncnc2c1ncn2[C@@H]1O[C@H](COP(=O)([O-])OP(=O)([O-])OP(=O)([O-])[O-])[C@@H](O)[C@H]1O
- H2O [water]: CHEBI:15377; formula H2O, charge 0; SMILES O
Right side:
- L-arginine [L-argininium(1+)] (inside): CHEBI:32682; formula C6H15N4O2, charge 1; SMILES NC(=[NH2+])NCCC[C@H]([NH3+])C(=O)[O-]
- ADP [ADP(3−)]: CHEBI:456216; formula C10H12N5O10P2, charge -3; SMILES Nc1ncnc2c1ncn2[C@@H]1O[C@H](COP(=O)([O-])OP(=O)([O-])[O-])[C@@H](O)[C@H]1O
- phosphate [hydrogenphosphate]: CHEBI:43474; formula HO4P, charge -2; SMILES O=P([O-])([O-])O
- H(+) [hydron]: CHEBI:15378; formula H, charge 1; SMILES [H+]
Reaction SMILES (left to right): NC(=[NH2+])NCCC[C@H]([NH3+])C(=O)[O-].NC1=NC=NC2=C1N=CN2[C@@H]1O[C@H](COP(=O)([O-])OP(=O)([O-])OP(=O)([O-])[O-])[C@@H](O)[C@H]1O.[H]O[H]>>NC(=[NH2+])NCCC[C@H]([NH3+])C(=O)[O-].NC1=NC=NC2=C1N=CN2[C@@H]1O[C@H](COP(=O)([O-])OP(=O)([O-])[O-])[C@@H](O)[C@H]1O.O=P([O-])([O-])O.[H+]
Status: approved, transport across a membrane, chemically balanced.
Gene Ontology function: GO:0015426 ATPase-coupled polar amino acid-transporter activity
Cross-references: EcoCyc ABC-4-RXN; MetaCyc ABC-4-RXN
Specific form of: a polar amino acid(out) + ATP + H2O = a polar amino acid(in) + ADP + phosphate + H(+) (RHEA:14673)

Enzymes curated in Swiss-Prot (8 proteins, 7 organisms):
- Corynebacterium glutamicum (strain ATCC 13032 / DSM 20300 / JCM 1318 / BCRC 11384 / CCUG 27702 / LMG 3730 / NBRC 12168 / NCIMB 10025 / NRRL B-2784 / 534): argV, Arginine transport ATP-binding protein ArgV (Q8NQU4; physiological direction left-to-right; curator inference; PMID:37061714)
- Escherichia coli (strain K12): hisP, Histidine/lysine/arginine/ornithine transport ATP-binding protein HisP (P07109; physiological direction left-to-right; by similarity); artP, Arginine transport ATP-binding protein ArtP (P0AAF6; physiological direction left-to-right; curator inference; PMID:8801422)
- Escherichia coli O157:H7: artP, Arginine transport ATP-binding protein ArtP (P0AAF8; physiological direction left-to-right; by similarity)
- Escherichia coli O6:H1 (strain CFT073 / ATCC 700928 / UPEC): artP, Arginine transport ATP-binding protein ArtP (P0AAF7; physiological direction left-to-right; by similarity)
- Haemophilus influenzae (strain ATCC 51907 / DSM 11121 / KW20 / Rd): artP, Arginine transport ATP-binding protein ArtP (P45092; physiological direction left-to-right; by similarity)
- Salmonella typhimurium (strain LT2 / SGSC1412 / ATCC 700720): hisP, Histidine/lysine/arginine/ornithine transport ATP-binding protein HisP (P02915; physiological direction left-to-right; curator inference; PMID:24021237)
- Shigella flexneri: artP, Arginine transport ATP-binding protein ArtP (P0AAF9; physiological direction left-to-right; by similarity)

Literature: PMID:8801422
